Sulfohexosyl ceramide
=====================

SwissLipids class SLM:000399709.
Abbreviation: SulfoHexCer
Parent class: Ceramides and derivatives; Sulfoglycosphingolipid
ChEBI: CHEBI:84732
Subclasses: Sulfogalactosyl ceramide (d18:1(4E))
Lipid structures in the class: 131